Compound: Putaminoxin
KEGG compound C08509

[Properties]
Formula: C12H20O3
Exact mass: 212.1412
Mol weight: 212.28

[Cross-references]
CAS: 172104-03-9
PubChem: 10702
KNApSAcK: C00001321
NIKKAJI: J691.041F
